BMPR2: pathway-derived functional interactions
Reactome functional interaction network. Organism: Homo sapiens.

- BMPR2 acts on [activation, same complex, shared input] SMAD1, SMAD5, SMAD9.
- BMPR2 acts on [activation] TAB1, TAB2.
- BMPR2 acts on and is inhibited (-) by [activation, inhibition, same complex, shared input] SMAD6.
- BMPR2 acts on and is inhibited (-) by [activation, inhibition] MAP3K7.
- BMPR2 is acted on by [expression control] SPI1.
- BMPR2 is functionally linked, without direction, to [same complex, shared input] ACVR1, ACVRL1, BMP2, BMP4, BMP6, BMP7, BMPR1A, BMPR1B, CSNK2B, ENG, FST, GDF2, HJV, PPP1CA, PPP1R15A, RGMA, RGMB, SMAD7, SMURF1, SMURF2, XIAP, ZFYVE16.
- BMPR2 is functionally linked, without direction, to [shared input] AHSG, BAMBI, CER1, CHRD, CHRDL1, FKBP1A, GREM1, NOG, SOSTDC1.
- BMPR2 is inhibited by (-) [inhibition, shared input] ACVR2A.
- BMPR2 is inhibited by (-) [inhibition] INHA, INHBA, TGFBR3.